A logical model


Species
- Hh: levels 0-1; fixed
- Patched: symbol Ptc; levels 0-1. In the embryo, the distribution of Hh is regulated by the receptor Patched (Ptc).  In the absence of Hh binding, Ptc suppresses the function of Smoothened (Smo) (Taipale et al., 2002).  ﻿Although Ptc represses gsb expression in row 4 cells, this regulatory interaction is absent in row 5 cells and both genes are expressed.  ﻿Although Ptc represses gsbexpression in row 4 cells, this regulatory interaction is absent in row 5 cells and both genes are expressed (Fig. 4). The ability of cells in row 5 to express gsb, in spite of the presence of Ptc, enables these cells to assume row 5 rather than ro
- Smo: levels 0-1
- Pka: levels 0-1
- Ci: symbol Ci_act; levels 0-1. Cubitus interruptus (Ci) is the downstream transcription factor of Hh signalling (Hosono et al., 2003).  Ci exists in an activatory and an inhbitory forms.  Th node Ci here represents the activatory form. Hh signalling prmotes promotes the development of VM and FB via Ci (Azpiazu et al., 1996 ; Reichmann et al.,1998).
- Ci: symbol Ci_rep; levels 0-1. Cubitus interruptus (Ci) is the downstream transcription factor of Hh signalling (Hosono et al., 2003).  Ci exists in an activatory and an inhbitory forms.  Th node Ci here represents the activatory form. Hh signalling prmotes promotes the development of VM and FB via Ci (Azpiazu et al., 1996 ; Reichmann et al.,1998).
- Wg: levels 0-1; fixed
- Fz: levels 0-1
- Arm: levels 0-1
- Pan: levels 0-1
- Epidermal growth factor receptor: symbol Egfr; levels 0-1; fixed. DER (Drosophila Epidermal growth factor Receptor homolog), has been shown to fulfill multiple roles during  development. In the embryo, it plays a role in the establishment of ventral ectodermal fates and differentiation of the midline glial cells (Raz and Shilo, 1991, 1992), Malpighian tubule development (Baumann and Skaer, 1993), germ-band retraction, and head development (Schejter and Shilo, 1989; Clifford and Schiipbach 1990).  During imaginal disc development, DER was shown to be essential for the proliferation of disc cells (Clifford and  Schfpbach, 1990), vein and bristle formation in t
- Rolled or MAPK, dpERK: symbol Rl; levels 0-1. Rolled (RL) is essential to the proper functioning of the RAS signalling pathway. After phosphorylation by  DSOR1 and translocation in the nucleus, RL phosphorylates PNT, enabling it to activate pathway target genes.   Cells with a loss of function in rolled, as expected, produce the same cell-death phenotype as seen in an EGF loss of function [43]
- Pointed: symbol Pnt; levels 0-1
- pGro: levels 0-1
- Gro: levels 0-1
- wg: levels 0-1
- en: levels 0-1
- hh: levels 0-1
- vnd: levels 0-1. ﻿We find that in vnd embryos, intermediate column markers are ectopically expressed in the ventral column. Ind is detected in both ventral and intermediate column neuroectoderm (Fig. 3B; Table 1) and neuroblasts (Fig. 3E; Table 1), although because some ventral neuroblasts do not form in vnd embryos, the intermediate column neu- roblasts often shift to a more ventral position (Fig. 3E). The intermediate column marker Huckebein is also de- tected in both the ventral and intermediate columns of row 3 neuroectoderm (Fig. 3H; Table 1) and neuroblasts (13% in the ventral column; n = 311 hemisegment
- ind: levels 0-1
- msh: levels 0-1. ﻿where the msh domain is patterned due to repression of dpp  ﻿Strong repression of ind in dorsal neuro- ectodermal cells near the epidermal source of Dpp relieves Ind-dependent repression ofmsh in adorsal-most stripe ofneuroectodermal cells. Con- sistent with these genetic findings, biochemical studies have identified SEs mediating BMP re- pression in cis-regulatory modules (CRMs) of the msh versus ind genes. Mad/Med/Shn complexes bind with higher affinity to an SE site in the ind CRM than to those in the msh CRM (37). This difference in binding affinities is relevant in vivo because replacing
- Dpp: levels 0-1; fixed
- pMad: levels 0-1
- ac: levels 0-1
- dpp: levels 0-1
- NB7_1: levels 0-1
- NB7_4: levels 0-1
- NB5_2: levels 0-1
- NB5_3: levels 0-1
- NB5_6: levels 0-1

Logical rules
- Patched: level 1 if not Hh; otherwise 0
   inputs: Hh (inhibits)
   PMID 12192414
- Smo: level 1 if not Ptc; otherwise 0
   inputs: Patched (inhibits)
- Pka: level 1 if not Smo; otherwise 0
   inputs: Smo (inhibits)
- Ci (Ci_act): level 1 if Smo and not en; otherwise 0
   inputs: en (inhibits), Smo (activates)
   PMID 8985186, PMID 9435291
- Ci (Ci_rep): level 1 if Pka and not en; otherwise 0
   inputs: en (inhibits), Pka (activates)
   PMID 8985186, PMID 9435291
- Fz: level 1 if Wg; otherwise 0
   inputs: Wg (activates)
- Arm: level 1 if Fz; otherwise 0
   inputs: Fz (activates)
- Pan: level 1 if Arm; otherwise 0
   inputs: Arm (activates)
- Rolled or MAPK, dpERK: level 1 if Egfr; otherwise 0
   inputs: Epidermal growth factor receptor (activates)
   PMID 16600911
- Pointed: level 1 if Rl; otherwise 0
   inputs: Rolled or MAPK, dpERK (activates)
- pGro: level 1 if Rl or pGro; otherwise 0
   inputs: Rolled or MAPK, dpERK (activates), pGro (activates)
- Gro: level 1 if not pGro; otherwise 0
   inputs: pGro (inhibits)
- wg: level 1 if Ci_act and not Ci_rep; otherwise 0
   inputs: Ci (Ci_rep) (inhibits), Ci (Ci_act) (activates)
- en: level 1 if Pan; otherwise 0
   inputs: Pan (activates), en (activates)
- hh: level 1 if en and not Ci_rep; otherwise 0
   inputs: en (activates), Ci (Ci_rep) (inhibits)
- vnd: level 1 if Pnt and not ind; otherwise 0
   inputs: ind (inhibits), Pointed (activates)
- ind: level 1 if not vnd and not Gro; otherwise 0
   inputs: vnd (inhibits), Gro (inhibits)
- msh: level 1 if not vnd and not ind and not pMad; otherwise 0
   inputs: vnd (inhibits), pMad (inhibits), ind (inhibits)
- pMad: level 1 if Dpp; otherwise 0
   inputs: Dpp (activates)
- ac: level 1 if not ind; otherwise 0
   inputs: ind (inhibits)
- dpp: level 1 if Ci_act and not Ci_rep and not en; otherwise 0
   inputs: en (inhibits), Ci (Ci_rep) (inhibits), Ci (Ci_act) (activates)
- NB7_1: level 1 if en and vnd; otherwise 0
   inputs: vnd (activates), en (activates)
- NB7_4: level 1 if en and msh; otherwise 0
   inputs: en (activates), msh (activates)
- NB5_2: level 1 if vnd and wg; otherwise 0
   inputs: vnd (activates), wg (activates)
- NB5_3: level 1 if ind and wg; otherwise 0
   inputs: ind (activates), wg (activates)
- NB5_6: level 1 if wg and msh; otherwise 0
   inputs: wg (activates), msh (activates)

This is NB_markers (GINsim logical model, repository ozlembahar/devo-logic).